Erucic acid (cpd05231) in ModelSEED biochemistry

formula C22H41O2, charge -1, mass 337.0; SMILES CCCCCCCC/C=C\CCCCCCCCCCCC(=O)[O-]; InChIKey DPUOLQHDNGRHBS-KTKRTIGZSA-M

Synonyms: (13Z)-Docosenoic acid; (13Z)-docos-13-enoate; (13Z)-docosenoate; (22:1n9); (Z)-13-docosenoate; cis-13-Docosenoic acid; cis-Delta(13)-docosenoate; cis-delta13-docosenoate

KEGG C08316; MetaCyc CPD-14292; ChEBI 32393

Formed in:
- H2O + Docosenoyl-CoA => CoA + H+ + Erucic acid (rxn11722, EC 3.1.2.-)
- H2O + NADP + docosanal <=> NADPH + 4 H+ + Erucic acid (rxn36493, EC 1.2.1.5)
- H2O + NAD + docosanal <=> NADH + 4 H+ + Erucic acid (rxn36494, EC 1.2.1.5)
- H2O + 1-(13Z-docosenoyl)-glycerol => H+ + Glycerol + Erucic acid (rxn54404)
- H2O + (13Z)-docosenamide => NH3 + Erucic acid (rxn55381)